A KEGG ortholog group

Functional classification:
KEGG Orthology (KO) > Not Included in Pathway or Brite > Unclassified: genetic information processing > Viral proteins

This ortholog is Autographiviridae HNH endonuclease.
KEGG ortholog K27322
